Reaction: 3-oxo-(9Z,12Z,15Z)-octadecatrienoyl-CoA + CoA = (7Z,10Z,13Z)-hexadecatrienoyl-CoA + acetyl-CoA
Not balanced or not checked.
Compounds:
- 3-oxo-(9Z,12Z,15Z)-octadecatrienoyl-CoA (MNXM1091898; biggM:3ood91215coa)
- CoA (MNXM727276; chebi:57287), C21H32N7O16P3S, charge -4, SMILES CC(C)(COP(=O)([O-])OP(=O)([O-])OC[C@H]1O[C@@H](N2C=NC3=C2N=CN=C3N)[C@H](O)[C@@H]1OP(=O)([O-])[O-])[C@@H](O)C(=O)NCCC(=O)NCCS
- (7Z,10Z,13Z)-hexadecatrienoyl-CoA (MNXM1093123; biggM:hd71013coa)
- acetyl-CoA (MNXM1104266; chebi:57288), C23H34N7O17P3S, charge -4, SMILES CC(=O)SCCNC(=O)CCNC(=O)[C@H](O)C(C)(C)COP(=O)([O-])OP(=O)([O-])OC[C@H]1O[C@@H](N2C=NC3=C2N=CN=C3N)[C@H](O)[C@@H]1OP(=O)([O-])[O-]

The same reaction in each source database:
- BiGG: Acetyl-CoA + (7Z,10Z,13Z)-hexadecatrienoyl-CoA = Coenzyme A + 3-oxo-(9Z,12Z,15Z)-octadecatrienoyl-CoA

Names: Beta-ketoacyl CoA thiolase (18:3 3-oxo-(9Z,12Z,15Z))

Source identifiers: BiGG KAT183_3OXO9Z12Z15Z_m
MetaNetX MNXR159052
